Reaction catalysed:
- (6R)-NADHX = (6S)-NADHX
- (6R)-NADPHX = (6S)-NADPHX
Rhea reactions: (6R)-NADHX = (6S)-NADHX (RHEA:32215); (6R)-NADPHX = (6S)-NADPHX (RHEA:32227)
Cofactors recorded on its proteins: K(+) (125), FMN (1)
Pathways recorded on its proteins:
- Cofactor metabolism; pyridoxal 5'-phosphate salvage; pyridoxal 5'-phosphate from pyridoxamine 5'-phosphate (1)
- Cofactor metabolism; pyridoxal 5'-phosphate salvage; pyridoxal 5'-phosphate from pyridoxine 5'-phosphate (1)

Swiss-Prot proteins (125 in 125 organisms):
- Achromobacter xylosoxidans (strain A8): nnrE (E3HVU4)
- Aedes aegypti (Yellowfever mosquito) (Culex aegypti): AAEL002874 (Q17GW6)
- Ajellomyces capsulatus (strain G186AR / H82 / ATCC MYA-2454 / RMSCC 2432) (Darling's disease fungus) (Histoplasma capsulatum): HCBG_04707 (C0NNH7)
- Anaerococcus prevotii (strain ATCC 9321 / DSM 20548 / JCM 6508 / NCTC 11806 / PC1) (Peptostreptococcus prevotii) (Peptococcus prevotii): nnrE (C7RGH4)
- Anopheles darlingi (Mosquito): AND_001150 (E3XA68)
- Anopheles gambiae (African malaria mosquito): AGAP003324 (Q7Q0G5)
- Aquifex aeolicus (strain VF5): nnr (O67377)
- Arabidopsis thaliana (Mouse-ear cress): PPOX1 (Q9LTX3)
- Archaeoglobus fulgidus (strain ATCC 49558 / DSM 4304 / JCM 9628 / NBRC 100126 / VC-16): nnr (O29407)
- Aspergillus fumigatus (strain ATCC MYA-4609 / CBS 101355 / FGSC A1100 / Af293) (Neosartorya fumigata): AFUA_5G08360 (Q4WUG4)
- Bordetella bronchiseptica (strain ATCC BAA-588 / NCTC 13252 / RB50) (Alcaligenes bronchisepticus): nnrE (Q7WGX4)
- Bordetella parapertussis (strain 12822 / ATCC BAA-587 / NCTC 13253): nnrE (Q7W9T3)
- Bordetella pertussis (strain CS): nnrE (F4LHM0)
- Bordetella pertussis (strain Tohama I / ATCC BAA-589 / NCTC 13251): nnrE (Q7VVH8)
- Bordetella petrii (strain ATCC BAA-461 / DSM 12804 / CCUG 43448 / CIP 107267 / Se-1111R): nnrE (A9IJP4)
- Bos taurus (Bovine): NAXE (Q6QRN6)
- Branchiostoma floridae (Florida lancelet) (Amphioxus): BRAFLDRAFT_104103 (C3YDS7)
- Caenorhabditis briggsae: CBG07973 (A8X5H6)
- Caenorhabditis elegans: Y18D10A.3 (Q9XW15)
- Candida albicans (strain SC5314 / ATCC MYA-2876) (Yeast): CAALFM_C102220CA (Q59VX9)
- Candida albicans (strain WO-1) (Yeast): CAWG_01161 (C4YF50)
- Canis lupus familiaris (Dog) (Canis familiaris): NAXE (E2QRY6)
- Cenarchaeum symbiosum (strain A): nnrE (A0RY06)
- Cereibacter sphaeroides (strain KD131 / KCTC 12085) (Rhodobacter sphaeroides): nnrE (B9KJP6)
- Clavibacter michiganensis subsp. michiganensis (strain NCPPB 382): nnrE (A5CSB9)
- Clavibacter sepedonicus (Clavibacter michiganensis subsp. sepedonicus): nnrE (B0RHY9)
- Corynebacterium glutamicum (strain ATCC 13032 / DSM 20300 / JCM 1318 / BCRC 11384 / CCUG 27702 / LMG 3730 / NBRC 12168 / NCIMB 10025 / NRRL B-2784 / 534): nnr (Q8NSS3)
- Coxiella burnetii (strain RSA 493 / Nine Mile phase I): nnr (Q83CM5)
- Cryptococcus deneoformans (strain JEC21 / ATCC MYA-565) (Cryptococcus neoformans var. neoformans serotype D): CND00610 (Q5KJ55)
- Danio rerio (Zebrafish) (Brachydanio rerio): naxe (Q6DHK1)
- Daphnia pulex (Water flea): DAPPUDRAFT_327994 (E9HCD7)
- Dehalogenimonas lykanthroporepellens (strain ATCC BAA-1523 / JCM 15061 / BL-DC-9): nnrE (D8K3Q1)
- Dictyoglomus turgidum (strain DSM 6724 / Z-1310): nnr (B8E2P6)
- Dictyostelium discoideum (Social amoeba): DDB_G0269890 (Q55CV0)
- Drosophila ananassae (Fruit fly): GF19489 (B3N0Q8)
- Drosophila erecta (Fruit fly): GG18945 (B3NW64)
- Drosophila grimshawi (Hawaiian fruit fly) (Idiomyia grimshawi): GH12525 (B4JJQ3)
- Drosophila melanogaster (Fruit fly): Naxe (Q9W2Y3)
- Drosophila mojavensis (Fruit fly): GI11178 (B4L8C7)
- Drosophila persimilis (Fruit fly): GL16587 (B4GWP5)
- Drosophila pseudoobscura pseudoobscura (Fruit fly): GA15549 (Q29FV5)
- Drosophila sechellia (Fruit fly): GM11335 (B4IDM2)
- Drosophila virilis (Fruit fly): GJ19543 (B4M2R8)
- Drosophila willistoni (Fruit fly): GK25285 (B4NEH6)
- Drosophila yakuba (Fruit fly): GE15417 (B4PXF5)
- Elusimicrobium minutum (strain Pei191): nnrE (B2KES3)
- Entamoeba histolytica (strain ATCC 30459 / HM-1:IMSS / ABRM): EHI_136490 (C4M2B8)
- Escherichia coli (strain K12): nnr (P31806)
- Finegoldia magna (strain ATCC 29328 / DSM 20472 / WAL 2508) (Peptostreptococcus magnus): nnrE (B0RZQ3)
- Fusarium vanettenii (strain ATCC MYA-4622 / CBS 123669 / FGSC 9596 / NRRL 45880 / 77-13-4) (Fusarium solani subsp. pisi): NECHADRAFT_32190 (C7Z508)
- Giardia intestinalis (strain ATCC 50803 / WB clone C6) (Giardia lamblia): GL50803_17366 (A8BQZ5)
- Gloeobacter violaceus (strain ATCC 29082 / PCC 7421): nnr (Q7NIE6)
- Helicobacter pylori (strain ATCC 700392 / 26695) (Campylobacter pylori): nnr (P56176)
- Helicobacter pylori (strain J99 / ATCC 700824) (Campylobacter pylori J99): nnr (Q9ZJM4)
- Homo sapiens (Human): NAXE (Q8NCW5)
- Hyperthermus butylicus (strain DSM 5456 / JCM 9403 / PLM1-5): nnr (A2BLC0)
- Isosphaera pallida (strain ATCC 43644 / DSM 9630 / IS1B): nnrE (E8R1E4)
- Ixodes scapularis (Black-legged tick) (Deer tick): ISCW022186 (B7QDG3)
- Korarchaeum cryptofilum (strain OPF8): nnr (B1L3W1)
- Legionella pneumophila (strain Corby): nnrE (A5IHZ5)
- Legionella pneumophila (strain Paris): nnrE (Q5X170)
- Legionella pneumophila serogroup 1 (strain 2300/99 Alcoy): nnrE (D5TAM8)
- Legionella pneumophila subsp. pneumophila (strain Philadelphia 1 / ATCC 33152 / DSM 7513): nnrE (Q5ZRQ9)
- Leishmania braziliensis: LBRM_14_1360 (A4H7T9)
- Leishmania infantum: LINJ_14_1270 (A4HW65)
- Leishmania major: LMJF_14_1190 (Q4QFL5)
- Lentilactobacillus buchneri (strain NRRL B-30929) (Lactobacillus buchneri): nnrE (F4FTW6)
- Leuconostoc citreum (strain KM20): nnrE (B1MW95)
- Leuconostoc gasicomitatum (strain DSM 15947 / CCUG 46042 / CECT 5767 / JCM 12535 / LMG 18811 / NBRC 113245 / TB1-10) (Leuconostoc gelidum subsp. gasicomitatum): nnrE (D8MHV4)
- Leuconostoc kimchii (strain IMSNU 11154 / KCTC 2386 / IH25): nnrE (D5T3F2)
- Leuconostoc mesenteroides subsp. mesenteroides (strain ATCC 8293 / DSM 20343 / BCRC 11652 / CCM 1803 / JCM 6124 / NCDO 523 / NBRC 100496 / NCIMB 8023 / NCTC 12954 / NRRL B-1118 / 37Y): nnrE (Q03UV9)
- Leuconostoc sp. (strain C2): nnrE (F8HWV7)
- Levilactobacillus brevis (strain ATCC 367 / BCRC 12310 / CIP 105137 / JCM 1170 / LMG 11437 / NCIMB 947 / NCTC 947) (Lactobacillus brevis): nnrE (Q03NP0)
- Limosilactobacillus fermentum (strain NBRC 3956 / LMG 18251) (Lactobacillus fermentum): nnrE (B2GER9)
- Limosilactobacillus reuteri (strain ATCC 55730 / SD2112) (Lactobacillus reuteri): nnrE (F8DQP1)
- Limosilactobacillus reuteri (strain DSM 20016) (Lactobacillus reuteri): nnrE (A5VML0)
- Limosilactobacillus reuteri subsp. reuteri (strain JCM 1112) (Lactobacillus reuteri): nnrE (B2G9W3)
- Methanocaldococcus jannaschii (strain ATCC 43067 / DSM 2661 / JAL-1 / JCM 10045 / NBRC 100440) (Methanococcus jannaschii): nnr (Q58981)
- Methanopyrus kandleri (strain AV19 / DSM 6324 / JCM 9639 / NBRC 100938): nnr (Q8TX67)
- Methanospirillum hungatei JF-1 (strain ATCC 27890 / DSM 864 / NBRC 100397 / JF-1): nnr (Q2FT57)
- Methanothermobacter thermautotrophicus (strain ATCC 29096 / DSM 1053 / JCM 10044 / NBRC 100330 / Delta H) (Methanobacterium thermoautotrophicum): nnr (O27324)
- Microbacterium testaceum (strain StLB037): nnrE (E8N877)
- Monodelphis domestica (Gray short-tailed opossum): NAXE (F7FIH8)
- Moorella thermoacetica (strain ATCC 39073 / JCM 9320): nnr (Q2RGI2)
- Mus musculus (Mouse): Naxe (Q8K4Z3)
- Mycobacterium leprae (strain TN): nnr (P37391)
- Mycobacterium tuberculosis (strain ATCC 25618 / H37Rv): nnr (P9WF11)
- Mycobacterium tuberculosis (strain CDC 1551 / Oshkosh): nnr (P9WF10)
- Mycosarcoma maydis (Corn smut fungus) (Ustilago maydis): UMAG_10306 (Q4PB52)
- Nematostella vectensis (Starlet sea anemone): v1g228490 (A7RPT4)
- Neurospora crassa (strain ATCC 24698 / 74-OR23-1A / CBS 708.71 / DSM 1257 / FGSC 987): NCU08070 (Q7SGL3)
- Nitrosopumilus maritimus (strain SCM1): nnrE (A9A432)
- Oenococcus oeni (strain ATCC BAA-331 / PSU-1): nnrE (Q04HC3)
- Paramecium tetraurelia: GSPATT00023156001 (A0E3W6)
- Parastagonospora nodorum (strain SN15 / ATCC MYA-4574 / FGSC 10173) (Glume blotch fungus) (Phaeosphaeria nodorum): SNOG_02843 (Q0UZH1)
- Pediculus humanus subsp. corporis (Body louse): PHUM009640 (E0V9D8)
- Pirellula staleyi (strain ATCC 27377 / DSM 6068 / ICPB 4128) (Pirella staleyi): nnrE (D2QYP6)
- Planctopirus limnophila (strain ATCC 43296 / DSM 3776 / IFAM 1008 / Mu 290) (Planctomyces limnophilus): nnrE (D5SRZ4)
- Plasmodium falciparum (isolate 3D7): PF14_0570 (Q8IKN4)
- Plasmodium knowlesi (strain H): PKH_124640 (B3L9G8)
- Plasmodium vivax (strain Salvador I): PVX_117475 (A5K3F9)
- Puccinia graminis f. sp. tritici (strain CRL 75-36-700-3 / race SCCL) (Black stem rust fungus): PGTG_08653 (E3KGP2)
- Pyrobaculum aerophilum (strain ATCC 51768 / DSM 7523 / JCM 9630 / CIP 104966 / NBRC 100827 / IM2): nnr (Q8ZV04)
- Rattus norvegicus (Rat): Naxe (B0BNM1)
- Rhodobacter capsulatus (strain ATCC BAA-309 / NBRC 16581 / SB1003): nnrE (D5ATX8)
- Rhodopirellula baltica (strain DSM 10527 / NCIMB 13988 / SH1): nnrE (Q7ULX4)
- Roseobacter litoralis (strain ATCC 49566 / DSM 6996 / JCM 21268 / NBRC 15278 / OCh 149): nnrE (F7ZKE9)
- Rubinisphaera brasiliensis (strain ATCC 49424 / DSM 5305 / JCM 21570 / IAM 15109 / NBRC 103401 / IFAM 1448) (Planctomyces brasiliensis): nnrE (F0SLK8)
- Saccharomyces cerevisiae (strain ATCC 204508 / S288c) (Baker's yeast): NNR1 (P40165)
- Salinibacter ruber (strain DSM 13855 / M31): nnr (Q2S580)
- Schizosaccharomyces pombe (strain 972 / ATCC 24843) (Fission yeast): mug182 (O13725)
- Sclerotinia sclerotiorum (strain ATCC 18683 / 1980 / Ss-1) (White mold) (Whetzelinia sclerotiorum): SS1G_11419 (A7F1E9)
- Sus scrofa (Pig): NAXE (Q0PIT9)
- Synechocystis sp. (strain ATCC 27184 / PCC 6803 / Kazusa): nnr (P74217)
- Thalassiosira pseudonana (Marine diatom) (Cyclotella nana): THAPSDRAFT_30178 (B8LCD8)
- Thermanaerovibrio acidaminovorans (strain ATCC 49978 / DSM 6589 / Su883) (Selenomonas acidaminovorans): nnr (D1BAA5)
- Thermodesulfovibrio yellowstonii (strain ATCC 51303 / DSM 11347 / YP87): nnr (B5YIM0)
- Thermofilum pendens (strain DSM 2475 / Hrk 5): nnr (A1S0R2)
- Thermosynechococcus vestitus (strain NIES-2133 / IAM M-273 / BP-1): nnr (Q8DGC3)
- Thermotoga maritima (strain ATCC 43589 / DSM 3109 / JCM 10099 / NBRC 100826 / MSB8): nnr (Q9X024)
- Truepera radiovictrix (strain DSM 17093 / CIP 108686 / LMG 22925 / RQ-24): nnrE (D7CWZ0)
- Vibrio cholerae serotype O1 (strain ATCC 39315 / El Tor Inaba N16961): nnr (Q9KMX5)
- Weissella koreensis (strain KACC 15510): nnrE (F8I1D0)
- Xenopus tropicalis (Western clawed frog) (Silurana tropicalis): naxe (F7DL67)
- Yarrowia lipolytica (strain CLIB 122 / E 150) (Yeast) (Candida lipolytica): YALI0B23122g (Q6CDL0)

This is EC 5.1.99.6, NAD(P)H-hydrate epimerase.
Other names: NAD(P)HX epimerase
Class: Isomerases (EC 5.-.-.-) > Racemases and epimerases (EC 5.1.-.-) > Acting on other compounds (EC 5.1.99.-)
Comments:
- The enzyme can use either (R)-NADH-hydrate or (R)-NADPH-hydrate as a substrate.
- Its physiological role is to convert the (R) forms to the (S) forms, which could then be restored to active dinucleotides by EC 4.2.1.93.
